tyr mer ufo
Organism: Homo sapiens
Source: HPMR, functional category of intercellular communication
Parent category: receptor

Members (3):
1. AXL, MERTK, TYRO3